CRL3 E3 ubiquitin ligase complex, KEAP1 variant
Organism: Homo sapiens
Complex Portal accession: CPX-8107
Also called: BCR E3 ubiquitin ligase complex, KLHL19 variant; CRL3-KLHL19 complex
Assembly: Heterohexamer

E3 ubiquitin ligase which catalyzes the transfer of ubiquitin from an E2 enzyme to a substrate bound to a substrate receptor by promoting the formation of an isopeptide bond between the Ub carboxy-terminus and specific lysine side chains on the substrate. CRL3-KEAP1 target proteins include the NFE2L2 (Q16236) transcription factor that plays a key role in the response to oxidative stress.

Properties: The cullin protein (CUL3) acts as an assembly fact,or that provides a scaffold for assembly of a RING box-domain protein (RBX1) and a BTB (Bric-a-brac, Tramtrack, and Broad) domain-containing proteins as substrate receptor. The BTB adaptor domain dimerizes and recruits two CUL3 subunits into the CRL3 complex via an 8 amino acid N-terminal extension sequence of CUL3 which enables binding to the 3-box, a two-helix extension of the BTB domain, in a hydrophobic groove centrally located between the BTB and BACK domains of the adaptor. The BTB-containing proteins typically host a second protein-protein interaction domain, so that a single subunit functions as both adaptor and substrate-recognition module.

Gene Ontology: Cul3-RING ubiquitin ligase complex (GO:0031463); ubiquitin protein ligase activity (GO:0061630); proteasome-mediated ubiquitin-dependent protein catabolic process (GO:0043161); ubiquitin binding (GO:0043130)

Components:
1. RBX1 (E3 ubiquitin-protein ligase RBX1, UniProt P62877), 2 copies
2. CUL3 (Cullin-3, UniProt Q13618), 2 copies
3. KEAP1 (Kelch-like ECH-associated protein 1, UniProt Q14145), 2 copies

EC: 3.6.4.6
Reactome: R-HSA-976101
Evidence: biological system reconstruction evidence based on inference from background scientific knowledge used in manual assertion (ECO:0005547)
References: PMID 15601839, PMID 24959344, PMID 35580799, PMID 29249570